keto meroacid ACP (cpd15964) in ModelSEED biochemistry

formula C69H132N2O8PS, charge -1, mass 1179.0

BiGG kmeroacidACP

Formed in:
- 30 NADPH + 47 H+ + 16 Malonyl-acyl-carrierprotein- + hexacosanoate <=> 17 H2O + 30 NADP + 16 CO2 + 15 ACP + keto meroacid ACP (rxn10636)
Consumed in:
- H2O + S-Adenosyl-L-methionine + keto meroacid ACP <=> S-Adenosyl-homocysteine + H+ + methyl hydroxy keto meroacid ACP (1 cyclopropane ring) (rxn10632)
- S-Adenosyl-L-methionine + keto meroacid ACP <=> S-Adenosyl-homocysteine + H+ + cyclopropanated keto-meroacid ACP (1 cyclopropane ring) (rxn10640)